Organism: Arabidopsis thaliana
Source: AraCyc PMN 17

Steps:
1. chorismate + L-glutamine => H+ + anthranilate + L-glutamate + pyruvate (EC 4.1.3.27)
   enzyme: anthranilate synthase, encoded by AT1G24909, AT1G25083, AT3G55870, AT1G24807, AT1G25155, AT1G70570
   enzyme: anthranilate synthase, encoded by AT2G29690; located in plastid; evidence: PMID 1392592, 7972519, 8400875. Note: This is the anthranilate synthase alpha subunit 2, ASA2. Plant anthranilate synthase, like those in microbes, appears to be composed of alpha and beta subunits. The Arabidopsis genome has at least two functional AS alpha subunit genes, ASA1 and ASA2. Recombinant ASA1 was shown to be feedback inhibited by tryptophan[PMID 7972519]. No experimental data on whether ASA2 is feedback inhibited. It is noteworthy that naturally occurring feedback-insensitive AS alpha subunit has been reported in a few plants. ASA1 gene is highly expressed, in a tissue-specific manner, whereas ASA2 is only expressed at a basal level through out the plant[PMID 1392592]. The Arabidopsis genome has at least three genes encoding the AS beta subunit. Two of them are expressed. The ASB1 and ASB2 genes were shown functionally active by complementation of an E. coli mutant[PMID 8400875]. Transcriptions of the ASA1 and ASB1 genes were shown coordinately regulated in response to pathogen infection[PMID 8400875].
   enzyme: anthranilate synthase, encoded by AT5G57890; evidence: PMID 8400875, 7972519, 1392592. Note: This is the anthranilate synthase beta subunit 2, ASB2. Plant anthranilate synthase, like those in microbes, appears to be composed of alpha and beta subunits. The Arabidopsis genome has at least two functional AS alpha subunit genes, ASA1 and ASA2. Recombinant ASA1 was shown to be feedback inhibited by tryptophan[PMID 7972519]. No experimental data on whether ASA2 is feedback inhibited. It is noteworthy that naturally occurring feedback-insensitive AS alpha subunit has been reported in a few plants. ASA1 gene is highly expressed, in a tissue-specific manner, whereas ASA2 is only expressed at a basal level through out the plant[PMID 1392592]. The Arabidopsis genome has at least three genes encoding the AS beta subunit. Two of them are expressed. The ASB1 and ASB2 genes were shown functionally active by complementation of an E. coli mutant[PMID 8400875]. Transcriptions of the ASA1 and ASB1 genes were shown coordinately regulated in response to pathogen infection[PMID 8400875].
   enzyme: anthranilate synthase, encoded by AT5G05730; inhibited by L-tryptophan (allosteric); located in plastid; evidence: PMID 7972519, 1392592, 8400875. Note: This is the anthranilate synthase alpha subunit 1, ASA1. Plant anthranilate synthase, like those in microbes, appears to be composed of alpha and beta subunits. The Arabidopsis genome has at least two functional AS alpha subunit genes, ASA1 and ASA2. Recombinant ASA1 was shown to be feedback inhibited by tryptophan[PMID 7972519]. No experimental data on whether ASA2 is feedback inhibited. It is noteworthy that naturally occurring feedback-insensitive AS alpha subunit has been reported in a few plants. ASA1 gene is highly expressed, in a tissue-specific manner, whereas ASA2 is only expressed at a basal level through out the plant[PMID 1392592]. The Arabidopsis genome has at least three genes encoding the AS beta subunit. Two of them are expressed. The ASB1 and ASB2 genes were shown functionally active by complementation of an E. coli mutant[PMID 8400875]. Transcriptions of the ASA1 and ASB1 genes were shown coordinately regulated in response to pathogen infection[PMID 8400875].
   enzyme: anthranilate synthase, encoded by AT1G25220; evidence: PMID 8400875, 7972519, 1392592. Note: This is the anthranilate synthase beta subunit 1, ASB1. Plant anthranilate synthase, like those in microbes, appears to be composed of alpha and beta subunits. The Arabidopsis genome has at least two functional AS alpha subunit genes, ASA1 and ASA2. Recombinant ASA1 was shown to be feedback inhibited by tryptophan[PMID 7972519]. No experimental data on whether ASA2 is feedback inhibited. It is noteworthy that naturally occurring feedback-insensitive AS alpha subunit has been reported in a few plants. ASA1 gene is highly expressed, in a tissue-specific manner, whereas ASA2 is only expressed at a basal level through out the plant[PMID 1392592]. The Arabidopsis genome has at least three genes encoding the AS beta subunit. Two of them are expressed. The ASB1 and ASB2 genes were shown functionally active by complementation of an E. coli mutant[PMID 8400875]. Transcriptions of the ASA1 and ASB1 genes were shown coordinately regulated in response to pathogen infection[PMID 8400875].
2. anthranilate + 5-phospho-α-D-ribose 1-pyrophosphate <=> N-(5-phosphoribosyl)-anthranilate + pyrophosphate (EC 2.4.2.18)
   enzyme: anthranilate phosphoribosyltransferase, encoded by AT5G17990; evidence: PMID 1848010. Note: An Arabidopsis anthranilate phosphoribosyltransferase gene was cloned by functional complementation of the E. coli trypD mutant. The gene appears to be single copy on genomic Southern.
   enzyme: anthranilate phosphoribosyltransferase, encoded by AT1G70570
3. N-(5-phosphoribosyl)-anthranilate => 1-(2-carboxyphenylamino)-1-deoxy-D-ribulose 5-phosphate (EC 5.3.1.24)
   enzyme: phosphoribosylanthranilate isomerase, encoded by AT5G05590; located in plastid; evidence: PMID 7773017. Note: The Arabidopsis genome has three genes encoding phosphoribosylanthranilate isomerase. Two of them, PAI1 and PAI2, were functionally proved by complementation of an E. coli trypC mutant. PAI2 and PAI2 genes are virtually identical. Both show high similarity to the third gene PAI3. All three genes contain putative plastid targeting sequences. This is the PAI2.
   enzyme: phosphoribosylanthranilate isomerase, encoded by TRP6 (AT1G07780); located in plastid; evidence: PMID 7773017. Note: The Arabidopsis genome has three genes encoding phosphoribosylanthranilate isomerase. Two of them, PAI1 and PAI2, were functionally proved by complementation of an E. coli trypC mutant. PAI2 and PAI2 genes are virtually identical. Both show high similarity to the third gene PAI3. All three genes contain putative plastid targeting sequences. This is the PAI1.
   enzyme: phosphoribosylanthranilate isomerase, encoded by PAI4
   enzyme: phosphoribosylanthranilate isomerase, encoded by AT1G29410; located in plastid; evidence: PMID 7773017. Note: The Arabidopsis genome has three genes encoding phosphoribosylanthranilate isomerase. Two of them, PAI1 and PAI2, were functionally proved by complementation of an E. coli trypC mutant. PAI2 and PAI2 genes are virtually identical. Both show high similarity to the third gene PAI3. All three genes contain putative plastid targeting sequences. This is the PAI3.
4. H+ + 1-(2-carboxyphenylamino)-1-deoxy-D-ribulose 5-phosphate => (1S,2R)-1-C-(indol-3-yl)glycerol 3-phosphate + CO2 + H2O (EC 4.1.1.48)
   enzyme: indole-3-glycerol-phosphate synthase, encoded by AT2G04400, AT5G48220
5. (1S,2R)-1-C-(indol-3-yl)glycerol 3-phosphate <=> indole + D-glyceraldehyde 3-phosphate (EC 4.1.2.8)
   enzyme: tryptophan synthase, alpha subunit, encoded by AT4G02610; located in chloroplast; evidence: PMID 7476868, 1840915. Note: The Arabidopsis tryptophan synthase, like all other characterized tryptophan synthases, is composed of an alpha and a beta subunit. The alpha subunit catalyzes the conversion of indole-3-glycerolphosphate to indole, and the beta subunit catalyzes the formation of tryptophan from indole and serine. At least one functional gene encoding the alpha subunit, TSA1, has been cloned by functional complementation of an E. coli mutant[PMID 7476868]. On the other hand, there are two closely related genes encoding the beta subunit, TSB1 and TSB2. TSB1 is the predominantly expressed, whose mRNA accounts for 90% of the TSB transcripts[PMID 1840915]. A TSB1 mutant was shown lost about 90% of tryptophan synthase beta subunit activity.
   enzyme: tryptophan synthase, alpha subunit, encoded by AT3G54640
6. L-serine + indole => L-tryptophan + H2O (EC 4.2.1.122)
   enzyme: tryptophan synthase beta subunit, encoded by AT5G54810; located in plastid; evidence: PMID 7476868, 1840915. Note: The Arabidopsis tryptophan synthase, like all other characterized tryptophan synthases, is composed of an alpha and a beta subunit. The alpha subunit catalyzes the conversion of indole-3-glycerolphosphate to indole, and the beta subunit catalyzes the formation of tryptophan from indole and serine. At least one functional gene encoding the alpha subunit, TSA1, has been cloned by functional complementation of an E. coli mutant[PMID 7476868]. On the other hand, there are two closely related genes encoding the beta subunit, TSB1 and TSB2. TSB1 is the predominantly expressed, whose mRNA accounts for 90% of the TSB transcripts[PMID 1840915]. A TSB1 mutant was shown lost about 90% of tryptophan synthase beta subunit activity.
   enzyme: tryptophan synthase, encoded by TSBType2 (AT5G38530.1)

Genes (23): AT1G24909, ASA2, AT1G25083, AT5G57890, AT3G55870, AT1G24807, AT1G25155, ASA1, AT1G70570, ASB1, TRP1, PAI2, PAI1, PAI4, PAI3, AT2G04400, AT5G48220, AT4G02610, TSA1, TSB1, TSBtype2, TSB2, AT5G28237

This is the pathway L-tryptophan biosynthesis

Identifier: TRPSYN-PWY
Pathway class: L-tryptophan Biosynthesis
Linked pathways: 5-phospho-α-D-ribose 1-pyrophosphate -> PRPP biosynthesis
References: PMID 7640526, 7972519, 8400875, 7890741, 2679363, 7007895

Summary:
Supporting evidence for this pathway in Arabidopsis thaliana col: This pathway is on the list of Common Viridiplantae Pathways (CVP) generated for the COMET project, which includes pathways that are thought to be present in all or most Viridiplantae species including algae. All UPP pathways are automatically imported into databases regardless of Pathologic predictions. Summary from MetaCyc: Tryptophan biosynthesis in microbes involves five enzymes, encoded by 7 genes. The genes (trpA,B,C,D,E,F) are usually arranged in a single cluster [PMID 2679363], and form an operon whose transcription is negatively regulated by tryptophan [PMID 7007895]. Additional regulation mechanisms exist at the translational and post-translational levels, presumably because tryptophan synthesis is very expensive (78 mol ATP for each mol of tryptophan produced). In addition, hyperthermophilic organisms usually have an additional gene, trpB2, which is located outside of the tryptophan operon. This gene encodes an additional enzyme which is similar to a subunit of tryptophan synthase. The two last steps in this pathway are catalyzed by a single enzyme, tryptophan synthase, which is composed of two α and two β subunits (E.C. reaction 4.2.1.20). However, it has been shown that each of the subunits is responsible for catalyzing an individual step, and is able to catalyze that step on its own. Thus, the activity of tryptophan synthase was divided into two individual steps in the pathway, each catalyzed by the corresponding subunit.
